UDP-N-acetyl-alpha-D-glucosamine biosynthesis in Bradyrhizobium diazoefficiens (strain JCM 10833 / BCRC 13528 / IAM 13628 / NBRC 14792 / USDA 110)

Class: Nucleotide-sugar biosynthesis

Sub-pathway: N-acetyl-alpha-D-glucosamine 1-phosphate from alpha-D-glucosamine 6-phosphate (route II)
Step 2 of 2: Bifunctional protein GlmU, gene glmU (bll4608), UniProt Q89LD7, EC 2.7.7.23, 2.3.1.157
  alpha-D-glucosamine 1-phosphate + acetyl-CoA = N-acetyl-alpha-D-glucosamine 1-phosphate + CoA + H(+) [RHEA:13725]
  N-acetyl-alpha-D-glucosamine 1-phosphate + UTP + H(+) = UDP-N-acetyl-alpha-D-glucosamine + diphosphate [RHEA:13509]
  Cofactors: Mg(2+)
  Location: Cytoplasm
  Function: Catalyzes the last two sequential reactions in the de novo biosynthetic pathway for UDP-N-acetylglucosamine (UDP-GlcNAc). The C-terminal domain catalyzes the transfer of acetyl group from acetyl coenzyme A to glucosamine-1-phosphate (GlcN-1-P) to produce N-acetylglucosamine-1-phosphate (GlcNAc-1-P), which is converted into UDP-GlcNAc by the transfer of uridine 5-monophosphate (from uridine 5-triphosphate), a reaction catalyzed by the N-terminal domain.
  Evidence for the pathway: by sequence model

Sub-pathway: UDP-N-acetyl-alpha-D-glucosamine from N-acetyl-alpha-D-glucosamine 1-phosphate
Step 1 of 1: Bifunctional protein GlmU, gene glmU (bll4608), UniProt Q89LD7, EC 2.7.7.23, 2.3.1.157
  alpha-D-glucosamine 1-phosphate + acetyl-CoA = N-acetyl-alpha-D-glucosamine 1-phosphate + CoA + H(+) [RHEA:13725]
  N-acetyl-alpha-D-glucosamine 1-phosphate + UTP + H(+) = UDP-N-acetyl-alpha-D-glucosamine + diphosphate [RHEA:13509]
  Cofactors: Mg(2+)
  Location: Cytoplasm
  Function: Catalyzes the last two sequential reactions in the de novo biosynthetic pathway for UDP-N-acetylglucosamine (UDP-GlcNAc). The C-terminal domain catalyzes the transfer of acetyl group from acetyl coenzyme A to glucosamine-1-phosphate (GlcN-1-P) to produce N-acetylglucosamine-1-phosphate (GlcNAc-1-P), which is converted into UDP-GlcNAc by the transfer of uridine 5-monophosphate (from uridine 5-triphosphate), a reaction catalyzed by the N-terminal domain.
  Evidence for the pathway: by sequence model
